Model of Arabidopsis HSFA6b as a hub connecting the  signaling pathway and -mediated thermoprotection
The Heat Stress Factor HSFA6b Connects ABA Signaling and ABA-Mediated Heat Responses. Ya-Chen Huang, et al. Plant Physiol. 2016 Oct;172(2):1182-1199. PMC5047099, Figure 11

Model of Arabidopsis HSFA6b as a hub connecting the signaling pathway and -mediated thermoprotection. CaM, Calmodulin; OxR, oxidative stress response. Under , activation of the HSFA1 (a, b, d, e) induces the expression of genes including HSFA2 (the dominant factor), HSFA7 (a, b), as well as DREB2A and its downstream regulator HSFA3. HSFB (1, 2a, 2b) have roles in a negative feedback loop of . HSFA4a is an H2O2 sensor, activating and OxR gene expression. HSFA5 is the selective repressor of HSFA4a. HSFA1 (a, b, d) are negative regulators of HSFA6b. AREB1, HSFA6a, HSFA6b, and seed-specific HSFA9 are downstream regulators of the -dependent pathway. HSFA6a is an activator of drought and salt response. HSFA6b acts synergistically with AREB1 for DREB2A expression, and then HSFA3 in turn is up-regulated, thus playing a role in and OxR and mediating a cross talk between -dependent and regulons. The black and orange arrows show pathways that have been studied. The induction pathways highlighted in the circle and blue arrows emphasize the new signaling pathway merging into the complex network in Arabidopsis.

Possible Homo sapiens genes, matched automatically to the figure's text: ABI3, HMOX2, KRIT1, CA2
